isomethyleugenol
Homo sapiens, Comparative Toxicogenomics Database, MeSH C031050

Isomethyleugenol results in decreased activity of protein:
- GSTA1, GSTM1, GSTP1 (PMID 8620581)
